IRF2BP1: innate immunity interactions
Curated in InnateDB. Organism: Homo sapiens.

Complex of 10 interactors (physical association). anti tag coimmunoprecipitation, epithelial cell, cervical cancer cell line, PMID 18671972
Complex of 12 interactors (physical association). anti tag coimmunoprecipitation, epithelial cell, embryonic kidney cell line, PMID 21903422
Complex of 5 interactors (physical association). anti tag coimmunoprecipitation, epithelial cell, cervical cancer cell line, PMID 18671972
IRF2 interacts with IRF2BP1 (physical association). two hybrid, PMID 12799427; anti bait coimmunoprecipitation, epithelial cell, cervical cancer cell line, PMID 12799427; affinity chromatography technology, PMID 21903422; affinity chromatography technology, PMID 12799427
IRF2BP1 interacts with ATF2 (physical association). pull down, PMID 18671972
JDP2 interacts with IRF2BP1 (physical association). anti bait coimmunoprecipitation, epithelial cell, cervical cancer cell line, PMID 18671972; pull down, PMID 18671972; affinity chromatography technology, PMID 18671972